Organism: Homo sapiens
Source: PhosphoSitePlus regulatory sites

Modified sites with a known effect (4):
- K5 acetylation: ___MATLkDQLIYNL | function: protein degradation; molecular association, regulation; enzymatic activity, inhibited | process: carcinogenesis, inhibited; autophagy, induced; cell growth, inhibited; cell motility, inhibited | protein binding: HSC70 (induced) | PMID 23523103
- Y10 phosphorylation: TLKDQLIyNLLKEEQ | function: molecular association, regulation; protein conformation; enzymatic activity, induced | process: carcinogenesis, induced; cell motility, induced; apoptosis, induced; cell growth, induced; apoptosis, inhibited | protein binding: LDH-A (induced) | PMID 21969607; 28122247; 28218905; 33572095; 34452627; 35115484; 35525866; 37507768
- Y83 phosphorylation: KIVSGKDyNVTANSK | domain Ldh_1_N | function: enzymatic activity, induced | PMID 21969607
- S161 phosphorylation: PKNRVIGsGCNLDSA | function: protein stabilization; molecular association, regulation | protein binding: 14-3-3 epsilon (induced) | note: inhibits nuclear ubiquitination/ polyubiquitination | PMID 36239424

Protein: LDHA (lactate dehydrogenase A)
Protein type: Amino Acid Metabolism - cysteine and methionine; Apoptosis; Carbohydrate Metabolism - glycolysis and gluconeogenesis; Carbohydrate Metabolism - propanoate; Carbohydrate Metabolism - pyruvate; EC 1.1.1.27; Oxidoreductase
UniProt: P00338
